coniferaldehyde glucoside (cpd25048) in ModelSEED biochemistry

formula C16H20O8, charge 0, mass 340.0; SMILES COc1cc(/C=C/C=O)ccc1O[C@@H]1O[C@H](CO)[C@@H](O)[C@H](O)[C@H]1O; InChIKey PJFKUPRDDXTASO-FAOXUISGSA-N

Synonyms: 2-methoxy-4-[(1E)-3-oxoprop-1-en-1-yl]phenyl beta-D-glucopyranoside; 4-O-(beta-D-glucosyl)-4-trans-coniferyl aldehyde; coniferaldehyde O-beta-D-glucoside; coniferaldehyde beta-glucoside; coniferyl aldehyde-4-O-beta-D-glucopyranoside; ferulaldehyde O-beta-D-glucoside; ferulaldehyde beta-D-glucoside; ferulaldehyde beta-glucoside

MetaCyc CPD-81; ChEBI 136949

Formed in:
- Ferulaldehyde + UDP-GLUCOSE => UDP + H+ + coniferaldehyde glucoside (rxn25370, EC 2.4.1.-)
- UDP-glucose + Ferulaldehyde => UDP + H+ + coniferaldehyde glucoside (rxn25371, EC 2.4.1.-)